The Outer Membrane Factor (OMF) Family (TC 1.B.17)
==================================================

Transporter Classification Database family. Class 1: Channels/Pores; subclass 1.B: β-Barrel Porins. Superfamily: Outer Membrane Pore-forming Protein I (OMPP-I) Superfamily.

Proteins of the OMF family (Li et al., 2001; Wong et al., 2001) function in conjunction with a primary cytoplasmic membrane transporter of the MFS (TC #2.A.1) (Pao et al., 1998; Wang et al. 2020), the ABC superfamily (TC #3.A.1) (Saurin et al., 1999), the RND superfamily (TC #2.A.6) (Tseng et al., 1999) and the ArAT family (TC #2.A.85) (Harley and Saier, 2000) as well as a membrane fusion protein (MFP; TC #8.A.1) (Dinh et al., 1994). The complex thus formed allows transport (export) of various solutes (heavy metal cations; drugs, oligosaccharides, proteins, etc.) across the two envelopes of the Gram-negative bacterial cell envelope in a single energy-coupled step. The OMF proteins probably form homotrimeric 12 stranded β-barrel-type pores in the outer membrane through which the solutes pumped out of the cytoplasm or cytoplasmic membrane pass in response to the energy-coupled export process catalyzed by the cytoplasmic membrane permease. In one case, the complex of primary transporter, MFP and OMF forms transiently in response to substrate binding (Létoffé et al., 1996). In another case involving AcrA (RND superfamily; TC#s 2.A.6.2.2; 8.A.1.6.1) and TolC (1.B.17.1.1), the interaction appears to be substrate independent (Husain et al., 2004).

The Serratia marcescens hemophore is secreted by a type I (ABC) secretion system consisting of three proteins: a membrane ABC protein, an adaptor protein, and the TolC-like outer membrane factor (Cescau et al., 2007). Assembly of these proteins is induced by substrate binding to the ABC protein. A hemophore mutant lacking the last 14 C-terminal amino acids is not secreted but rather interacts with the ABC protein and promotes a stable multiprotein complex. Strains expressing the transporter and the mutant protein are sensitive to detergents (e.g., sodium dodecyl sulfate [SDS]). TolC is trapped in the transporter, jammed by the truncated substrate, and therefore is not present at sufficient concentrations to allow the efflux pumps to expel detergents. Using an SDS sensitivity assay, the hemophore proved to interact with the ABC protein via two non-overlapping sites. The C-terminal peptide, which functions as an intramolecular signal sequence in the complete substrate, may have intermolecular activity and trigger complex dissociation (Cescau et al., 2007).

The crystal structure of E. coli TolC has been solved to 2.1 Å resolution (Koronakis et al., 1997, 2000), and the VceC homologue of Vibrio cholerae has been solved to 1.8 Å resolution (Federici et al., 2005). Three TolC protomers form a continuous, solvent-accessible conduit, a channel tunnel over 140 Å long that spans both the outer membrane (as 12 β-strands, 4 each per protomer) and the periplasmic space (as 12 α-helices, 6 continuous, 6 discontinuous, 4 each protomer). The α-helices are continuous with the β-strands. The periplasmic end of the tunnel is sealed by sets of coiled helices that might untwist upon contact with the primary permease to open the channel (Andersen et al., 2001; Koronakis et al., 2001). 3-d structures of sequential open states in a symmetrical opening transition of the TolC of E. coli exit duct have been identified (Pei et al., 2011).

The OMFs exhibit a preudosymmetrical structure due to the presence of two internally duplicated segments. Thus, the outer membrane β-barrel is assembled from the three protomers with each one contributing 4 β-strands. Each strand is between 10 and 13 residues long. The strands both curve and twist, yielding a superhelical structure, but the channel is wide open and fully accessible to solvent. The possibility of channel closure due to conformational mobility has not been excluded (Koronakis et al., 2000). The results clearly suggest that the OMF (and not the MFP) is largely responsible for the formation of both the trans-outer membrane and trans-periplasmic channels.

OMF family members are found in most classes of proteobacteria, in cyanobacteria, spirochetes, and in species of Deinococcus, Aquafex and Porphyromonas. The proteins are of 347-541 aas in length and are exported to the outer membrane via the general secretory pathway (GSP; TC#3.A.5).

A two-receptor model for colicin E1 (ColE1) translocation across the outer membrane of E. coli has been proposed (Masi et al., 2007). ColE1 initially binds to the vitamin B12 receptor BtuB and then translocates through the TolC channel-tunnel, presumably in a mostly unfolded state. In the early events in the import of ColE1, cleavage of colicin requires the presence of the receptor BtuB and the protease OmpT, but not that of TolC. Strains expressing OmpT cleaved ColE1 at K84 and K95 in the N-terminal translocation domain, leading to the removal of the TolQA box, which is essential for ColE1's cytotoxicity. Thus, OmpT degrades colicin at the cell surface to protect sensitive E. coli cells. Secondary binding of ColE1 to TolC depends on primary binding to BtuB, and alterations to residues in the TolC channel can interfere with the translocation of ColE1 but not binding of ColE1 to TolC (Masi et al., 2007).